(Gal)2 (GlcNAc)2 (LFuc)2 (Neu5Ac)1
KEGG glycan G00407

Properties
* Mass: 1332.2
* Composition: (Gal)2 (GlcNAc)2 (LFuc)2 (Neu5Ac)1

Classification
* Glycan epitopes [br08111.html]

Cross-references
* CCSD
* :
* 7857
* 15267
* 16178
* 24464
* 26752
* 27458
* 27873
* 28456
* 29564
* 32819
* 33147
* 34703
* 35280
* 35796
* 38328
* 38378
* 42381
* 42430
* 42796
* 43204
* 43468
* 43873
* 45868
* 46170
* 49599
* GlyTouCan:
* G69360KJ
* JCGGDB:
* JCGG-STR008054
